Regulon: AAur_2567 regulon
Species: Arthrobacter aurescens TC1
Database: RegPrecise 3
Biological process: Multidrug resistance; Multidrug efflux
Regulator family: GntR/Others
Regulator locus tag: AAur_2567
Regulog: AAur_2567 - Micrococcineae
Regulator type: Transcription factor
Size: 3 genes in 1 operons
Method: comparative genomics reconstruction; positions are relative to the first gene's start codon

Regulated operons:
Operon AAur_2567-lp_2743-lp_2744
  Site: TATGGTTAGTTACATGAGTAATGAACCAGT at -36 (score 7)
  AAur_2567: Transcriptional regulator, GntR family
  lp_2743 (AAur_2566): ABC-type multidrug transport system, ATPase component
  lp_2744 (AAur_2565): ABC-type multidrug transport system, permease component
